Vitamin B6 metabolism in Saccharomyces cerevisiae S288C
Subsystem of Dikicioglu2018 - Genome-scale metabolic model of Saccharomyces cerevisiae including comprehensive iron metabolism network (BioModels MODEL1709260000), a genome-scale metabolic model of Saccharomyces cerevisiae S288C. It holds 3 reactions and 2 genes.
The model assigns no subsystems; reactions are grouped by the KEGG pathway of their KEGG reaction, so a group may be only a fragment of its pathway.

1. 4-hydroxy-L-threonine synthase
   4-(phosphonooxy)-L-threonine + H2O -> 4-hydroxy-L-threonine + phosphate  (cytoplasm)
   Genes: THR4 [YCR053W]
   Evidence: PMID 8082795

2. pyridoxine 5'-phosphate oxidase
   oxygen + pyridoxine 5'-phosphate <-> hydrogen peroxide + pyridoxal 5'-phosphate  (cytoplasm)
   Genes: PDX3 [YBR035C]

3. pyridoxine oxidase
   oxygen + pyridoxine -> hydrogen peroxide + pyridoxal  (cytoplasm)
   Genes: PDX3 [YBR035C]